MNXR193795: reaction in the MetaNetX namespace

Reaction: hydrogen sulfide (MNXM1366460) = H(+) (MNXM1) + sulfide(2-) (MNXM730577)
Mass and charge balanced.
Compounds:
- hydrogen sulfide (MNXM1366460; chebi:29919), HS, charge -1, SMILES [H][S-]
- H(+) (MNXM1; mnx:PROTON), H, charge 1, SMILES [H+]
- sulfide(2-) (MNXM730577; chebi:15138), S, charge -2, SMILES [S-2]

The same reaction in each source database:
- MetaCyc RXN-22287: hydrosulfide <=> S2- + H+
